Pathway: methylglyoxal degradation
Organism: Xylella fastidiosa (strain M12)

Class: Secondary metabolite metabolism

Sub-pathway: (R)-lactate from methylglyoxal
Step 2 of 2: Hydroxyacylglutathione hydrolase, gene gloB (Xfasm12_1364), UniProt B0U365, EC 3.1.2.6
  an S-(2-hydroxyacyl)glutathione + H2O = a 2-hydroxy carboxylate + glutathione + H(+) [RHEA:21864]
  Cofactors: Zn(2+)
  Function: Thiolesterase that catalyzes the hydrolysis of S-D-lactoyl-glutathione to form glutathione and D-lactic acid.
  Evidence for the pathway: by sequence model
